Curated chemical-gene interactions, Comparative Toxicogenomics Database
Organism: Homo sapiens

Interactions in context:
- the compound binds to [CHRNA4 protein binds to CHRNB2 protein] (PMID 9336329)
- the compound inhibits the reaction [cytisine binds to [CHRNA4 protein binds to CHRNB2 protein]] (PMID 9336329)
- CHRNA7 protein mutant form results in increased susceptibility to the compound (PMID 10082212)
- methyllycaconitine inhibits the reaction [the compound binds to and results in increased activity of CHRNA7 protein] (PMID 9336329)
- the compound binds to and results in increased activity of CHRNA7 protein (PMID 10082212, 9336329)
- the compound inhibits the reaction [Bungarotoxins binds to CHRNA7 protein] (PMID 9336329)

Compound: pozanicline (MeSH C108326)
